OCA6 (SGD:S000002474)
Organism: Saccharomyces cerevisiae S288C
Type: Gene Ontology causal activity model

Annotated activities:
- OCA6 has no recorded molecular function [no data found: GO_REF:0000015]
- OCA6 has no recorded biological process [no data found: GO_REF:0000015]
Other statements:
- OCA6 (located in cytoplasm) [high throughput direct assay: PMID 14562095]